Compound: R'C(R)SH
KEGG compound C01525

## Properties
* Formula: CH2SR2

## Reactions
* Oxygen + 2 R'C(R)SH <=> R'C(R)S-S(R)CR' + Hydrogen peroxide (R00057, EC 1.8.3.2)

## Comment
* Generic compound in reaction hierarchy

## Cross-references
* PubChem: 4687
